Organism: Homo sapiens

Complexes listed under this subunit:
OPTN, [this subunit] [PDB; PDB:2lue]
FYCO1, [this subunit] [PDB; PDB:5d94]
IRGQ x2, [this subunit] x2 [PDB; PDB:8q7k]
FUNDC1 x2, [this subunit] x2 [PDB; PDB:5gmv, PDB:2n9x]
[this subunit] x3 [PDB; PDB:5xae, PDB:5ms5, PDB:6j04, PDB:4waa, PDB:5ms6, PDB:5v4k, PDB:5xac, PDB:3wao]

Subunit: MAP1LC3B